enabled by exoc5 Drer
GO-CAM causal activity model. Organism: Danio rerio.
Gene products: exoc5

Activities:
1. activity of exoc5 [mutant phenotype: PMID 31387361]
   is causally upstream of or within outflow tract morphogenesis [mutant phenotype: PMID 31387361]
Other statements:
- exoc5
- molecular_function
- outflow tract morphogenesis